3-oxo-fatty acyl-CoA (Homo sapiens): relations recorded in HumanCyc
The pairs below are inferred automatically from reactions and complexes. Any citations are for those, not for the pair itself.

3-oxo-fatty acyl-CoA is produced from 3-oxo monocarboxylic acid; succinyl-CoA(5-).